Alkylation, DNA leads to Increase, Cancer
Key event relationship 901, AOP-Wiki
Upstream event: Alkylation, DNA
Downstream event: Increase, Cancer

Part of:
- Alkylation of DNA leading to cancer 1 (AOP 139)